Schematic representation showing the plausible signaling events from uPAR integrin complex
PMC1905845

Possible Homo sapiens genes, matched automatically to the figure's text: PLG, FAS, FADD, MTOR, PTEN, BAD
